MNXR153736: (N-acetylneuraminyl)-galactosylglucosylceramide N-acetylgalactosaminyltransferase

Reaction: UDP-N-acetyl-alpha-D-galactosamine (MNXM1100890) + a ganglioside GD3 (d18:1(4E)) (MNXM730360) = UDP (MNXM1102128) + GD2 (MNXM736165)
Not balanced or not checked.
EC numbers: 2.4.1.92 ((N-acetylneuraminyl)-galactosylglucosylceramide N-acetylgalactosaminyltransferase)

The same reaction in each source database:
- KEGG R05109 ((N-acetylneuraminyl)-galactosylglucosylceramide N-acetylgalactosaminyltransferase): UDP-N-acetyl-D-galactosamine + GD3 <=> UDP + GD2
- ModelSEED rxn03459 ((N-Acetylneuraminyl)-galactosylglucosylceramide N-acetylgalactosaminyltransferase; (N-Acetylneuraminyl)-galactosylglucosylceramide; N-acetylgalactosaminyltransferase; R05109): UDP-N-acetyl-D-galactosamine + GD3 = UDP + GD2
